One subsystem of iECUMN_1333, a genome-scale metabolic model of Escherichia coli UMN026: 1 reaction and 1 gene.

reaction | equation | compartment | EC | gene rule | PMID
Deoxyadenylate kinase | ATP + DAMP <-> ADP + DADP | cytosol | 2.7.4.11, 2.7.4.13, 2.7.4.3 | adk | -

Subsystem: purine metabolism